Type: protein
Organism: Homo sapiens

Curated causal relations that act on it:
1. GDNF (Glial cell line-derived neurotrophic factor) up-regulates [this protein] by binding.
  Evidence (PMID 9192898; Homo sapiens): Gdnf mediates its actions through a multicomponent receptor system composed of a ligand-binding glycosyl-phosphatidylinositol (gpi)-linked protein (designated gdnfr-alpha).

Regulated entity: GFRA2
Identifier: O00451
Protein name: GDNF family receptor alpha-2